streptomycin biosynthetic gene cluster from Streptomyces griseus (MIBiG BGC0000718)

Organism: Streptomyces griseus (NCBI taxon 1911)
Biosynthetic class: saccharide
Locus: Y08763.1
Annotation: completeness unknown, quality questionable, entry retired (Duplicate of BGC0000724).

Compounds
- streptomycin: C21H39N7O12, 581.2657 Da; SMILES C[C@H]1[C@@]([C@H]([C@@H](O1)O[C@@H]2[C@H]([C@@H]([C@H]([C@@H]([C@H]2O)O)N=C(N)N)O)N=C(N)N)O[C@H]3[C@H]([C@@H]([C@H]([C@@H](O3)CO)O)O)NC)(C=O)O; database ids pubchem:19649

References: PMID 9238101

See also: BGC0000724